# Allyxycarb
KEGG compound C18947

Properties
  Formula: C16H22N2O2
  Exact mass: 274.1681
  Mol weight: 274.3581

Cross-references
  CAS: 6392-46-7
  PubChem: 124489619
  ChEBI: 82087
